Pathway: peptidyl-diphthamide biosynthesis
Organism: Methanococcus maripaludis (strain C5 / ATCC BAA-1333)

Class: Protein modification

Member: Diphthine synthase, gene dphB (MmarC5_1019), UniProt A4FYP1, EC 2.1.1.98
  2-[(3S)-amino-3-carboxypropyl]-L-histidyl-[translation elongation factor 2] + 3 S-adenosyl-L-methionine = diphthine-[translation elongation factor 2] + 3 S-adenosyl-L-homocysteine + 3 H(+) [RHEA:36415]
  Evidence for the pathway: by sequence model
